A biosynthetic gene cluster
Organism: Staphylococcus carnosus (NCBI taxon 1281)
Biosynthetic class: other
Locus: AF109295.1
Annotation: completeness unknown, quality questionable.

Genes, in cluster order
- AAF25546.1: NarQ-like protein
- galR (AAF25547.1): GalR. predicted role: regulatory
- galK (AAF25548.1): GalK
- galE (AAF25549.1): GalE. predicted role: biosynthetic, additional; domain order NAD_binding_4
- galT (AAF25550.1): GalT
- modA (AAC83133.1): ModA
- modB (AAC83134.1): ModB. predicted role: transport
- modC (AAC83135.1): ModC. predicted role: transport
- moeB (AAC83136.1): MoeB. predicted role: biosynthetic, additional; domains ThiF
- moaB (AAC83137.1): MoaB
- moaC (AAC83138.1): MoaC
- moeA (AAC83139.1): MoeA
- mobB (AAC83140.1): MobB
- moaE (AAC83141.1): MoaE
- moaD (AAC83142.1): MoaD
- mobA (AAC83143.1): MobA. predicted role: biosynthetic, additional; domains NTP_transf_3
- moaA (AAC83144.1): MoaA. predicted role: biosynthetic, additional; domains PF04055, Fer4_12

References: PMID 9675851

This cluster makes molybdenum cofactor (MIBiG BGC0000916).

Compounds
- molybdenum cofactor: C10H10MoN5O8PS2-2, 520.8773 Da; SMILES C(C1C(=C(C2C(O1)NC3=C(N2)C(=O)N=C(N3)N)[S-])[S-])OP(=O)([O-])[O-].O=[Mo+2]=O; bioactivity: nitrogen reduction; database ids pubchem:25202532